Organism: Escherichia coli (strain SMS-3-5 / SECEC)

Sub-pathway: glycerone phosphate from L-rhamnose
Step 1 of 3: L-rhamnose isomerase, gene rhaA (EcSMS35_4294), UniProt B1LMU3, EC 5.3.1.14
  L-rhamnopyranose = L-rhamnulose [RHEA:23160]
  Cofactors: Mn(2+)
  Location: Cytoplasm
  Evidence for the pathway: by sequence model
Step 2 of 3: Rhamnulokinase, gene rhaB (EcSMS35_4295), UniProt B1LMU4, EC 2.7.1.5
  L-rhamnulose + ATP = L-rhamnulose 1-phosphate + ADP + H(+) [RHEA:20117]
  Cofactors: Mg(2+)
  Evidence for the pathway: by sequence model
Step 3 of 3: Rhamnulose-1-phosphate aldolase, gene rhaD (EcSMS35_4293), UniProt B1LMU2, EC 4.1.2.19
  L-rhamnulose 1-phosphate = (S)-lactaldehyde + dihydroxyacetone phosphate [RHEA:19689]
  Cofactors: Zn(2+)
  Location: Cytoplasm
  Evidence for the pathway: by sequence model

Pathway: L-rhamnose degradation (carbohydrate degradation) in Escherichia coli (strain SMS-3-5 / SECEC).
